CLK4: innate immunity interactions
Curated in InnateDB. Organism: Homo sapiens.

EGR1 interacts with CLK4 (physical association; CLK4 dna). chromatin immunoprecipitation assay, monocyte, peripheral blood, PMID 19374776
Phosphorylation of CLK4 by SRPK1 (phosphorylation reaction; SRPK1 as enzyme, CLK4 as enzyme target). protein kinase assay, PMID 23602568